Rb:E2F4:DP-1 (Rb:E2F4:DP-1 [nucleoplasm])
Signalling relations curated in SPIKE. Organism: Homo sapiens.
Generated from Reactome Rb_E2F4_DP_1__nucleoplasm_1. Matched to Reactome DP-1:E2F4 complex [nucleoplasm]

- Complex with members: E2F4, TFDP1, RB1